Pyruvate fermentation to lactate in Anguilla rostrata (American eel) (Muraena rostrata)

Class: Fermentation

Sub-pathway: (S)-lactate from pyruvate
Step 1 of 1: L-lactate dehydrogenase B chain, gene ldhb, UniProt Q9YGL2, EC 1.1.1.27
  (S)-lactate + NAD(+) <=> pyruvate + NADH + H(+) [RHEA:23444]
  Location: Cytoplasm
  Function: Interconverts simultaneously and stereospecifically pyruvate and lactate with concomitant interconversion of NADH and NAD(+).
  Evidence for the pathway: by similarity
